microRNA: hsa-miR-450b-5p
Species: Homo sapiens
Database: DIANA-TarBase

Experimentally supported targets (70):
A1CF, ACTB, AGO3, AMOTL1, ARPC5, ASPH, ATP13A3, BAG2, BIRC6, CBX6, CDKAL1, CEBPD, COPS2, CPB1, DENND4A, DYNC1H1, EIF4E3, EPRS1, ETF1, GLYR1, GPATCH8, HNRNPF, ITPR1, KBTBD2, LCORL,
MAK, MOB1A, NR2F2, NTRK2, NUDT3, OPHN1, PDIA6, PIGX, PLCB1, PNRC1, POLH, QSER1, RAB1B, RAPGEF5, RCBTB2, RMI1, RP5-850E9.3, RRM2B, RWDD2B, SCAF11, SCARB2, SEPTIN2, SERPINB9, SLC16A12, SLC7A8,
SMARCA2, SMURF1, SNRK, SON, SS18L1, TASOR2, TCP11L1, TFDP1, TMEM135, TRIQK, TUT4, UAP1L1, USP48, USP9X, VCP, YAP1, ZBTB20, ZFP36L1, ZNF496, ZNF506
